Caption: Biosynthetic pathway of melatonin in the developing seeds of Samgwang grown on reclaimed land (RL) and verification of upregulated genes through qRT-PCR. ↑ indicates upregulation. The Log2FC (FC, fold change) expresses the Log2 value of a ratio of expression value of RL to that of normal land (NL; RL/NL), which was generated by RNA-seq and qRT-PCR, respectively, from the developing seeds of Samgwang. The significant difference for each dataset was determined by t-test.
Paper: Transcriptional Changes in the Developing Rice Seeds Under Salt Stress Suggest Targets for Manipulating Seed Quality. Choonseok Lee, et al. Front Plant Sci. 2021;12:748273. PMC8606889, F4
Pathway figure: Transcriptional Changes in the Developing Rice Seeds Under Salt Stress Suggest Targets for Manipulating Seed Quality
